Caption: (a) Chemical structure of bifunctionalized hydroxyethyl chitosan (HECS); (b) the manufacturing pathway for HECS and oxidized hyaluronic acid (AHA) double-layer-coated gold nanorods (ANR) which are loaded with the anticancer drug; (c) DOX release and the photothermal effect in combined chemo-photothermal cancer therapy. [], Copyright 2019. Adapted with permission from Elsevier Science Ltd.
Paper: Clickable Polysaccharides for Biomedical Applications: A Comprehensive Review. Mohsen Khodadadi Yazdi, et al. Prog Polym Sci. ;133:101590. PMC10540641, F3
Pathway figure: Schematic illustrating the manufacturing process and application of a delivery platform
